Organism: Mus musculus

Ligands in cell-cell communication lists:
Artn (Artemin): listed by CellChatDB v2, LIANA mouse consensus; GDNF signalling; secreted signaling; PMID 11544105
Gdnf (Glial cell line-derived neurotrophic factor): listed by CellChatDB v2, LIANA mouse consensus; GDNF signalling; secreted signaling; PMID 11544105
Nrtn (Neurturin): listed by LIANA mouse consensus

Receptor: Gfra1+Ret